MNXR134416: L-Alanine:3-oxopropanoate aminotransferase

Reaction: L-alanine + 2-methyl-3-oxopropanoate = pyruvate + (S)-3-amino-2-methylpropanoate
Mass and charge balanced.
Compounds:
- L-alanine (MNXM1105732; chebi:57972), C3H7NO2, charge 0, SMILES C[C@H]([NH3+])C(=O)[O-]
- 2-methyl-3-oxopropanoate (MNXM305; chebi:57700), C4H5O3, charge -1, SMILES CC(C=O)C(=O)[O-]
- pyruvate (MNXM23; chebi:15361), C3H3O3, charge -1, SMILES CC(=O)C(=O)[O-]
- (S)-3-amino-2-methylpropanoate (MNXM732376; chebi:58655), C4H9NO2, charge 0, SMILES C[C@@H](C[NH3+])C(=O)[O-]
EC numbers: 2.6.1.18 (beta-alanine--pyruvate transaminase)

The same reaction in each source database:
- ModelSEED rxn02925 (L-Alanine:3-oxopropanoate aminotransferase; R04187): L-Alanine + 3-Oxo-2-methylpropanoate = Pyruvate + L-3-Amino-isobutyrate
- VMH L_ALAOPAT: L-alanine + 2-methyl-3-oxopropanoate => Pyruvate + (S)-3-aminoisobutyric acid
